MNXR154361: Acyl-CoA oxidase (22:0)

Reaction: Docosanoyl-CoA (MNXM1092601) + FAD (MNXM1364149) = (2E)-docosenoyl-CoA (MNXM1092902) + FADH2 (MNXM1105762)
Not balanced or not checked.

The same reaction in each source database:
- BiGG ACOAOX220_x (Acyl-CoA oxidase (22:0)): Flavin adenine dinucleotide reduced + (2E)-docosenoyl-CoA = Flavin adenine dinucleotide oxidized + Docosanoyl-CoA
